RPS10A (SGD:S000005819)
Organism: Saccharomyces cerevisiae S288C
Type: Gene Ontology causal activity model

Annotated activities:
- RPS10A acts in cytoplasmic translation [PMID 9559554]
- RPS10A acts in ribosomal subunit export from nucleus [PMID 16246728]
- RPS10A has structural constituent of ribosome [PMID 9559554]
Other statements:
- RPS10A (part of cytosolic small ribosomal subunit) [PMID 9559554]